Compound: Fruticosonine
KEGG compound C09191

Properties:
- Formula: C20H28N2O
- Exact mass: 312.2202
- Mol weight: 312.45

Classification:
- Phytochemical compounds > Alkaloids > Alkaloids derived from tryptophan and anthranilic acid > Indole alkaloids

Cross-references:
- CAS: 73326-88-2
- PubChem: 11383
- ChEBI: 5178
- KNApSAcK: C00001728
- NIKKAJI: J2.768.905A
